ULBP3 (UL16 binding protein 3)
Signalling relations curated in SPIKE. Organism: Homo sapiens.

- Interacts with: KLRC4 (Y2H) [PMID 17145710]